Regulated entity: LIFR
Type: protein
Organism: Homo sapiens
Identifier: P42702
Protein name: Leukemia inhibitory factor receptor

Curated causal relations that act on it:
CNTF (Ciliary neurotrophic factor) up-regulates LIFR by binding.
  Evidence (PMID 10966616; Homo sapiens): Ciliary neurotrophic factor (cntf) is a cytokine supporting the differentiation and survival of various cell types in the peripheral and central nervous systems. Its receptor complex consists of a non-signaling alpha chain, cntfr, and two signaling beta chains, gp130 and the leukemia inhibitory factor receptor (lifr)

CTF1 (Cardiotrophin-1) up-regulates LIFR by binding.
  Evidence (PMID 11834704; Homo sapiens): We conclude that gp130/lif receptor and et(a) receptor activation are essential for cardiac fibroblast growth by ct-1

FAM3C (Protein FAM3C) up-regulates the activity of LIFR by binding.
  Evidence (PMID 35680099; Homo sapiens, pancreatic cancer cell): Interleukin-like EMT inducer (ILEI) a cytokine from the FAM3 family, also functions as a ligand for LIFR-gp130 heterodimer and mediates intracellular signal through STAT activation.

LIF (Leukemia inhibitory factor) up-regulates LIFR by binding.
  Evidence (PMID 24710148; Homo sapiens): The binding of lif to the lifr induces its heterodimerization with gp130. The formation of this complex results in the activation of the receptor-associated janus kinases (jaks), in the phosphorylation of receptor docking sites, and finally in the recruitment of src homology-2 (sh2) domain containing proteins such as stat3 (signal transducer and activator of transcription 3).
  Evidence (PMID 9143707; Homo sapiens): Lif binds at low-affinity to lifr, the structure of which is closely related to that of gp130 (42). Lifr then becomes heterodimerized with gp130 to form the high-affinity and signaling-competent complex (43). Osm utilizes this type of heterodimer, i.e. the lifr/gp130 complex (43, 44).
  Evidence (PMID 16051226; Homo sapiens): Lif binds at low-affinity to lifr, the structure of which is closely related to that of gp130 (42). Lifr then becomes heterodimerized with gp130 to form the high-affinity and signaling-competent complex (43). Osm utilizes this type of heterodimer, i.e. the lifr/gp130 complex (43, 44).

OSM (Oncostatin-M) up-regulates LIFR by binding.
  Evidence (PMID 1536831; Homo sapiens, macrophage, leukemia cell): Oncostatin m binds the high-affinity leukemia inhibitory factor receptor

mifepristone (chemical) down-regulates the activity of LIFR by chemical modification.
  Evidence (PMID 36359879; Homo sapiens, pancreatic cancer cell): In conclusion, we identified a LIF/LIFR pathway that promotes/maintains oncogenicity in PDAC cell lines. Using docking and pharmacological experiments, we have shown that mifepristone, a clinically approved anti-steroidal agent, functions as a LIFR antagonist, directly binding the LIFR complex and preventing its activation in PDAC cell lines. Present results support the repositioning of mifepristone in the treatment of LIFR expressing PDAC.

ERK1/2 (protein family: MAPK3, MAPK1) down-regulates LIFR by phosphorylation.
  Evidence (PMID 7777512; Homo sapiens; inferred from 70% family members): Thus, our results identify the human lifr as a substrate for mapk and suggest a mechanism of heterologous receptor regulation of lifr signaling occurring at ser-1044.

Gbeta (protein family: GNB5, GNB3, GNB1, GNB2, GNB4) down-regulates LIFR by phosphorylation.
  Evidence (PMID 7777512; Homo sapiens; inferred from 70% family members): Thus, our results identify the human lifr as a substrate for mapk and suggest a mechanism of heterologous receptor regulation of lifr signaling occurring at ser-1044.

MAPK1 (Mitogen-activated protein kinase 1) down-regulates LIFR by phosphorylation at Ser1044 (WNLVSPDsPRSIDSN).
  Evidence (PMID 7777512; Homo sapiens): Indeed, phosphorylation of the cytoplasmic domain of the low-affinity lif receptor alpha-subunit (lifr) in mono q-fractionated, lif-stimulated 3t3-l1 extracts occurred only in those fractions containing activated mapk;ser-1044 served as the major phosphorylation site in the human lifr for mapk both in agonist-stimulated 3t3-l1 lysates and by recombinant extracellular signal-regulated kinase 2 in vitro

MAPK3 (Mitogen-activated protein kinase 3) down-regulates LIFR by phosphorylation at Ser1044 (WNLVSPDsPRSIDSN).
  Evidence (PMID 7777512; Homo sapiens): Thus, our results identify the human lifr as a substrate for mapk and suggest a mechanism of heterologous receptor regulation of lifr signaling occurring at ser-1044.